AQP10 (Homo sapiens): relations recorded in Comparative Toxicogenomics Database
Gene-to-gene relations here were derived automatically, often by joining two papers through a shared chemical. They need not mean that one gene acts on the other.

AQP10 changes the state of ALB [PMID 11934277, 12084581]; B2M [PMID 12084581, 17254602]; CCND1 [PMID 10403840, 12084581]; CDK4 [PMID 10403840, 12084581].
AQP10 is affected by Arsenic Trioxide [PMID 22214486]; Mercury [PMID 11573934, 12084581]; all-trans-retinoic acid [PMID 23724009]; ammonium hexachloroplatinate [PMID 19527780]; benzo[a]pyrene [PMID 27901495]; folic acid [PMID 21867686]; hexamethylene diisocyanate [PMID 19527780]; hydralazine [PMID 17183730]; sunitinib [PMID 31533062]; triclosan [PMID 30510588]; trimellitic anhydride [PMID 19527780]; valproic acid [PMID 17183730].